Urea + H2O <=> Carbamate + Ammonia
KEGG reaction R13421

[Equation]
Urea + H2O <=> Carbamate + Ammonia

[Compounds]
- H2O (C00001, H2O)
- Ammonia (C00014, NH3)
- Urea (C00086, CH4N2O)
- Carbamate (C01563, CH3NO2)

[Enzymes]
- urease (EC 3.5.1.5)

[Comment]
- the first step of the two-step reaction (see R13420, R13421+R12185)
